Glycan: (Gal)7 (GlcNAc)6 (Man)3
KEGG glycan G11318

[Properties]
Mass: 2858.6
Composition: (Gal)7 (GlcNAc)6 (Man)3

[Cross-references]
GlyTouCan: G17934XE
JCGGDB: JCGG-STR015492

[References]
Takahashi N et al. N-glycan structures from the major glycoproteins of pigeon egg white: predominance of terminal Galalpha(1)Gal. J Biol Chem 276:23230-9 (2001) PMID:11285264
